A KEGG ortholog group

This ortholog is chlorogenate hydrolase.
KEGG ortholog K28838
Symbol: CHLE
EC: 3.1.1.42
